EC 6.1.1.16: cysteine-tRNA ligase (BRENDA) (part 1 of 3)
Reaction: ATP + L-cysteine + tRNACys = AMP + diphosphate + L-Cysteinyl-tRNACys
Class: Ligases > Forming carbon-oxygen bonds > Ligases forming aminoacyl-tRNA and related compounds
Synonyms: class I CysRS, class I cysteinyl-tRNA synthetase, CRS, CysRS, cysS, Cysteine translase, Cysteine--tRNA ligase, cysteinyl tRNA synthetase, Cysteinyl-transfer ribonucleate synthetase, Cysteinyl-transfer RNA synthetase, Cysteinyl-tRNA synthetase, Synthetase, cysteinyl-transfer ribonucleate
BRENDA pathways: cysteine metabolism
KEGG pathways: Aminoacyl-tRNA biosynthesis
MetaCyc pathways: tRNA charging

Protein in Escherichia coli: studied in [Eriani 1991, Jakubowski 1994, Komatsoulis 1993, Fersht 1979, McCorquodale 1964, Newberry 1999, Sherlin 2000, Zhang 2003, Zhang 2005, Ruan 2004, Shitivelband 2005, Zhang 2008, Liu 2011, Akaike 2017]; temperature-sensitive mutant enzyme; K-12 [Bohman 1979]; cysS (P21888) (class I enzyme) [Newberry 2002]; cysS (P21888) [Hauenstein 2004, Zhang 2006, Ghosh 2011]
Reaction and mechanism in Escherichia coli: ATP + L-cysteine + tRNACys = AMP + diphosphate + L-cysteinyl-tRNACys (substrate binding mechanism, induced fit) [Newberry 2002]; ATP + L-cysteine + tRNACys = AMP + diphosphate + L-cysteinyl-tRNACys (the class I tRNA synthetase CysRS is rate-limited by release of aminoacyl-tRNA, class I synthetases share two signature motifs, HIGH and KMSKS, and build their active site by the ubiquitous Rossmann nucleotide-binding fold, the tight aminoacyl-tRNA product binding by class I enzymes correlates with the ability of EF-Tu to form a ternary complex with class I but not class II synthetases, and the further capacity of this protein to enhance the rate of aminoacylation by class I synthetases) [Zhang 2006]
Natural substrates and products in Escherichia coli: ATP + L-cysteine + tRNACys -> AMP + diphosphate + L-cysteinyl-tRNACys [Newberry 1999, Newberry 2002, Sherlin 2000, Zhang 2003, Zhang 2006, Akaike 2017]
Substrates and products in Escherichia coli: ATP + L-cysteine + tRNACys -> AMP + diphosphate + L-cysteinyl-tRNACys [Eriani 1991, Jakubowski 1994, Bohman 1979, Fersht 1979, McCorquodale 1964, Zhang 2005, Ruan 2004, Hauenstein 2004, Zhang 2008, Ghosh 2011]; AMP + diphosphate + L-cysteinyl-tRNACys <=> ATP + L-cysteine + tRNACys [Jakubowski 1994]; L-Cysteinyl-tRNACys -> Cysteine thiolactone + ? (deacylation in which nucleophilic sulfur of the side chain of cysteine in Cys-tRNACys attacks its carboxyl carbon, synthesis of Cys-tRNACys and cyclization of cysteine to thiolactone occur in a single active site) [Jakubowski 1994]; ATP + L-cysteine + tRNACys -> AMP + diphosphate + L-cysteinyl-tRNACys (tRNACys mutants: greatest loss of activity caused by mutation of a single nucleotide, occurs when the discriminator U73 is changed, mutations in the wobble nucleotide of the anticodon also cause reductions in the specificity constant of 3 orders of magnitude, while mutations in the other anticodon nucleotides causes lesser effects) [Komatsoulis 1993]; selenocysteine can replace cysteine in ATP-diphosphate exchange [Fersht 1979]; alanine shows minor activity in ATP-diphosphate exchange [Fersht 1979]; 2-aminobutyric acid can replace cysteine in ATP-diphosphate exchange [Fersht 1979]; ATP + L-cysteine + tRNACys -> AMP + diphosphate + L-cysteinyl-tRNACys (enzyme is highly specific for L-cysteine and does not possess the editing activity characteristic for other tRNA synthetases) [Newberry 2002]; ATP + L-cysteine + tRNACys mutant -> AMP + diphosphate + L-cysteinyl-tRNACys mutant (tRNA substrate is a tRNACys with mutation at the core tertiary Levitt pair from wild-type G15.C48 to mutant G15.G48, leading to a higher activity) [Sherlin 2000]; ATP + L-cysteine + tRNAGln duoble-mutant -> AMP + diphosphate + L-cysteinyl-tRNAGln double-mutant (tRNA substrate is a tRNAGln with introduced tRNACys indentitiy nucleotides at the acceptor and anticodon ends and a core tertiary Levitt pair equivalent to tRNAGln of G15.G48, poor activity) [Sherlin 2000]; ATP + L-cysteine + tRNAGln mutant -> AMP + diphosphate + L-cysteinyl-tRNAGln mutant (tRNA substrate is a tRNAGln with introduced tRNACys indentitiy nucleotides at the acceptor and anticodon ends and a core tertiary Levitt pair equivalent to tRNACys of G15.C48) [Sherlin 2000]; ATP + L-cysteine + tRNACys -> AMP + diphosphate + L-cysteinyl-tRNACys (enzyme is highly specific for L-cysteine without performing an editing reaction, tightly bound zinc is the primary determinant of selectivity against non-cognate amino acids) [Zhang 2003]
Substrates and products in Escherichia coli: ATP + L-cysteine + tRNACys -> AMP + diphosphate + L-cysteinyl-tRNACys (the attachment of cysteine to tRNACys by the class I cysteinyl-tRNA synthetase is flexible. The enzyme is capable of using either the 2' or 3'-hydroxyl group as the attachment site) [Shitivelband 2005]; ATP + L-cysteine + tRNACys -> AMP + diphosphate + L-cysteinyl-tRNACys (the enzyme is rate-limited by release of aminoacyl-tRNA) [Zhang 2006]; ATP + L-cysteine + tRNACysA36G -> AMP + diphosphate + L-cysteinyl-tRNACysA36G (relative activity compared to wild-type tRNACys as a substrate: 0.01) [Zhang 2008]; ATP + L-cysteine + tRNACysC35U -> AMP + diphosphate + L-cysteinyl-tRNACysC35U (relative activity compared to wild-type tRNACys as a substrate: 0.005) [Zhang 2008]; ATP + L-cysteine + tRNACysG15C/C48G -> AMP + diphosphate + L-cysteinyl-tRNACysG15C/C48G (relative activity compared to wild-type tRNACys as a substrate: 0.03) [Zhang 2008]; ATP + L-cysteine + tRNACysG34C -> AMP + diphosphate + L-cysteinyl-tRNACysG34C (relative activity compared to wild-type tRNACys as a substrate: 0.001) [Zhang 2008]; ATP + L-cysteine + tRNACysU73G -> AMP + diphosphate + L-cysteinyl-tRNACysU73G (relative activity compared to wild-type tRNACys as a substrate: 0.00002) [Zhang 2008]
Cofactors in Escherichia coli: ATP [Newberry 1999, Newberry 2002, Sherlin 2000, Zhang 2003, Zhang 2006, Ghosh 2011, Akaike 2017]
Metals and ions in Escherichia coli: Zn2+ (1 ion bound at the base of the active site cleft, important for tRNA substrate specificity, single direct interaction with cysteine thiolate substrate) [Newberry 2002]; Co2+ (can substitute for Zn2+) [Zhang 2003]; Zn2+ (can be substituted by Co2+, tightly bound, 1 ion per enzyme molecule, bound at the base of the active site cleft, primary determinant of selectivity against non-cognate amino acids) [Zhang 2003]; Mg2+ [Zhang 2006]
Inhibitors (-) in Escherichia coli: Cys-AMP (inhibits deacylation of Cys-tRNACys) [Jakubowski 1994]; cysteine (inhibits deacylation of Cys-tRNACys) [Jakubowski 1994]
KM in Escherichia coli: Km-values of mutant tRNA molecules [Komatsoulis 1993]; tRNAGln mutant substrates [Sherlin 2000]; 0.0015 mM for tRNACys (pH 7.0, 37°C) [Sherlin 2000]; 0.00035 mM for tRNACys (aminoacylation reaction, recombinant Zn2+-wild-type enzyme) [Zhang 2003]; 0.0004 mM for tRNACys (aminoacylation reaction, recombinant His-tagged Co2+-wild-type enzyme) [Zhang 2003]; 0.0012 mM for tRNACys (aminoacylation reaction, recombinant His-tagged Zn2+-wild-type enzyme) [Zhang 2003]; 0.0066 mM for tRNACys (aminoacylation reaction, recombinant W205Y mutant enzyme) [Zhang 2003]; 0.022 mM for L-cysteine (ATP-diphosphate exchange reaction, recombinant Zn2+-wild-type enzyme) [Zhang 2003]; 0.029 mM for L-cysteine (ATP-diphosphate exchange reaction, recombinant His-tagged Co2+-wild-type enzyme) [Zhang 2003]; 0.031 mM for L-cysteine (ATP-diphosphate exchange reaction, recombinant His-tagged Zn2+-wild-type enzyme) [Zhang 2003]; 0.095 mM for tRNACys (aminoacylation reaction, recombinant C28S/C209S mutant enzyme) [Zhang 2003]; 0.22 mM for ATP (ATP-diphosphate exchange reaction, recombinant His-tagged Co2+-wild-type enzyme) [Zhang 2003]; 0.25 mM for ATP (ATP-diphosphate exchange reaction, recombinant His-tagged Zn2+-wild-type enzyme) [Zhang 2003]; 0.29 mM for ATP (ATP-diphosphate exchange reaction, recombinant Zn2+-wild-type enzyme) [Zhang 2003]; 0.77 mM for ATP (ATP-diphosphate exchange reaction, recombinant W205Y mutant enzyme) [Zhang 2003]; 3.61 mM for L-cysteine (ATP-diphosphate exchange reaction, recombinant W205Y mutant enzyme) [Zhang 2003]; 0.00116 mM for tRNACys (37°C, wild-type enzyme) [Zhang 2005]; 0.25 mM for ATP (pH 8.0, wild-type enzyme, ATP-diphosphate exchange) [Zhang 2005]; 0.31 mM for ATP (pH 8.0, mutant enzyme DELTA288-461, ATP-diphosphate exchange) [Zhang 2005]; 1.18 mM for ATP (pH 8.0, mutant enzyme DELTA328-461, ATP-diphosphate exchange) [Zhang 2005]; 0.00064 mM for tRNACys (30°C, pH 7.0, wild-type enzyme) [Ruan 2004]; 0.00092 mM for tRNACys (30°C, pH 7.0, mutant enzyme V27E) [Ruan 2004]; 0.0072 mM for L-cysteine (30°C, pH 7.0, wild-type enzyme) [Ruan 2004]; 0.0282 mM for L-cysteine (30°C, pH 7.0, mutant enzyme V27E) [Ruan 2004]; 0.338 mM for ATP (30°C, pH 7.0, wild-type enzyme) [Ruan 2004]; 0.412 mM for ATP (30°C, pH 7.0, mutant enzyme V27E) [Ruan 2004]; 0.0005 mM for tRNACys (mutant enzyme E354A, wild-type tRNACys(G15-G48)) [Hauenstein 2004]; 0.00058 mM for tRNACys (mutant enzyme E354Q, wild-type tRNACys(G15-G48)) [Hauenstein 2004]; 0.00116 mM for tRNACys (wild-type enzyme, wild-type tRNACys(G15-G48)) [Hauenstein 2004]
KM in Escherichia coli: 0.0088 mM for tRNACys (mutant enzyme N351A, wild-type tRNACys(G15-G48)) [Hauenstein 2004]; 0.0177 mM for tRNACys (mutant enzyme N351D, mutant tRNACys(G15-C48)) [Hauenstein 2004]; 0.0179 mM for tRNACys (mutant enzyme E354Q, wild-type tRNACys(G15-G48)) [Hauenstein 2004]; 0.0185 mM for tRNACys (mutant enzyme N351D, wild-type tRNACys(G15-G48)) [Hauenstein 2004]; 0.0332 mM for tRNACys (mutant enzyme N351A, mutant tRNACys(G15-C48)) [Hauenstein 2004]; 0.0358 mM for tRNACys (wild-type enzyme, mutant tRNACys(G15-C48)) [Hauenstein 2004]; 0.0435 mM for tRNACys (mutant enzyme E354A, mutant tRNACys(G15-C48)) [Hauenstein 2004]; thermodynamics, single turnover and burst kinetics of CysRS, steady-state and transient kinetic analyses of class I CysRS, the enzyme is rate-limited by release of aminoacyl-tRNA, recombinant His-tagged enzyme, overview [Zhang 2006]; 0.00047 mM for L-cysteine (mutant enzyme M294A, pH and temperature not specified in the publication) [Ghosh 2011]; 0.00052 mM for L-cysteine (mutant enzyme E354Q, pH and temperature not specified in the publication) [Ghosh 2011]; 0.00055 mM for L-cysteine (mutant enzyme H297A, pH and temperature not specified in the publication) [Ghosh 2011]; 0.00066 mM for L-cysteine (mutant enzyme M294A/H297A, pH and temperature not specified in the publication) [Ghosh 2011]; 0.0012 mM for L-cysteine (wild type enzyme, pH and temperature not specified in the publication) [Ghosh 2011]; 0.0018 mM for L-cysteine (mutant enzyme R42A, pH and temperature not specified in the publication) [Ghosh 2011]; 0.002 mM for L-cysteine (mutant enzyme H40A, pH and temperature not specified in the publication) [Ghosh 2011]; 0.0075 mM for L-cysteine (mutant enzyme R427A, pH and temperature not specified in the publication) [Ghosh 2011]; 0.0076 mM for L-cysteine (mutant enzyme M294A/R427A, pH and temperature not specified in the publication) [Ghosh 2011]; 0.01 mM for L-cysteine (mutant enzyme E354Q/R427A, pH and temperature not specified in the publication) [Ghosh 2011]; 2.4 mM for L-cysteine (mutant enzyme H40A/R42A, pH and temperature not specified in the publication) [Ghosh 2011]
kcat in Escherichia coli: 0.017 s-1 for L-Cysteinyl-tRNACys [Jakubowski 1994]; turnover numbers of mutant tRNA molecules [Komatsoulis 1993]; tRNAGln mutant substrates [Sherlin 2000]; 3-6 s-1 for tRNACys (pH 7.0, 37°C) [Sherlin 2000]; 3.47 s-1 for tRNACys (pH 7.0, 37°C) [Sherlin 2000]; 0.005 s-1 for tRNACys (aminoacylation reaction, recombinant C28S/C209S mutant enzyme) [Zhang 2003]; 0.007 s-1 for tRNACys (aminoacylation reaction, recombinant W205Y mutant enzyme) [Zhang 2003]; 0.28 s-1 for L-cysteine (ATP-diphosphate exchange reaction, recombinant W205Y mutant enzyme) [Zhang 2003]; 0.3 s-1 for ATP (ATP-diphosphate exchange reaction, recombinant W205Y mutant enzyme) [Zhang 2003]; 0.5 s-1 for tRNACys (aminoacylation reaction, recombinant His-tagged Co2+-wild-type enzyme) [Zhang 2003]; 0.9 s-1 for tRNACys (aminoacylation reaction, recombinant Zn2+-wild-type enzyme) [Zhang 2003]; 2.5 s-1 for tRNACys (aminoacylation reaction, recombinant His-tagged Zn2+-wild-type enzyme) [Zhang 2003]; 35 s-1 for L-cysteine (ATP-diphosphate exchange reaction, recombinant His-tagged Co2+-wild-type enzyme) [Zhang 2003]; 57 s-1 for ATP (ATP-diphosphate exchange reaction, recombinant His-tagged Co2+-wild-type enzyme) [Zhang 2003]; 79 s-1 for L-cysteine (ATP-diphosphate exchange reaction, recombinant Zn2+-wild-type enzyme) [Zhang 2003]; 91 s-1 for ATP (ATP-diphosphate exchange reaction, recombinant Zn2+-wild-type enzyme) [Zhang 2003]; 100 s-1 for L-cysteine (ATP-diphosphate exchange reaction, recombinant His-tagged Zn2+-wild-type enzyme) [Zhang 2003]; 142 s-1 for ATP (ATP-diphosphate exchange reaction, recombinant His-tagged Zn2+-wild-type enzyme) [Zhang 2003]; 0.34 s-1 for ATP (pH 8.0, mutant enzyme DELTA328-461, ATP-diphosphate exchange) [Zhang 2005]; 2 s-1 for ATP (pH 8.0, mutant enzyme DELTA288-461, ATP-diphosphate exchange) [Zhang 2005]; 2.46 s-1 for tRNACys (37°C, wild-type enzyme) [Zhang 2005]; 22.6 s-1 for ATP (pH 8.0, wild-type enzyme, ATP-diphosphate exchange) [Zhang 2005]; 0.48 s-1 for ATP (30°C, pH 7.0, mutant enzyme V27E) [Ruan 2004]; 0.68 s-1 for tRNACys (30°C, pH 7.0, mutant enzyme V27E) [Ruan 2004]; 0.86 s-1 for L-cysteine (30°C, pH 7.0, mutant enzyme V27E) [Ruan 2004]; 2.9 s-1 for tRNACys (30°C, pH 7.0, wild-type enzyme) [Ruan 2004]; 4.4 s-1 for ATP (30°C, pH 7.0, wild-type enzyme) [Ruan 2004]; 4.8 s-1 for L-cysteine (30°C, pH 7.0, wild-type enzyme) [Ruan 2004]; 0.03 s-1 for tRNACys (mutant enzyme N351D, mutant tRNACys(G15-C48)) [Hauenstein 2004]; 0.036 s-1 for tRNACys (mutant enzyme E354A, mutant tRNACys(G15-C48)) [Hauenstein 2004]
kcat in Escherichia coli: 0.074 s-1 for tRNACys (mutant enzyme E354Q, mutant tRNACys(G15-C48)) [Hauenstein 2004]; 0.094 s-1 for tRNACys (mutant enzyme N351D, wild-type tRNACys(G15-G48)) [Hauenstein 2004]; 0.1 s-1 for tRNACys (mutant enzyme E354A, wild-type tRNACys(G15-G48)) [Hauenstein 2004]; 0.14 s-1 for tRNACys (mutant enzyme E354Q, wild-type tRNACys(G15-G48)) [Hauenstein 2004]; 0.39 s-1 for tRNACys (mutant enzyme N351A, mutant tRNACys(G15-C48)) [Hauenstein 2004]; 0.45 s-1 for tRNACys (wild-type enzyme, mutant tRNACys(G15-C48)) [Hauenstein 2004]; 0.59 s-1 for tRNACys (mutant enzyme N351A, wild-type tRNACys(G15-G48)) [Hauenstein 2004]; 2.46 s-1 for tRNACys (wild-type enzyme, wild-type tRNACys(G15-G48)) [Hauenstein 2004]; 2.5 s-1 for L-cysteine (steady-state) [Zhang 2006]; 2.9 s-1 for tRNACys (steady-state) [Zhang 2006]; 0.001 s-1 for L-cysteine (mutant enzyme H40A/R42A, pH and temperature not specified in the publication) [Ghosh 2011]; 0.0093 s-1 for L-cysteine (mutant enzyme H40A, pH and temperature not specified in the publication) [Ghosh 2011]; 0.02 s-1 for L-cysteine (mutant enzyme M294A/R427A, pH and temperature not specified in the publication) [Ghosh 2011]; 0.027 s-1 for L-cysteine (mutant enzyme R427A, pH and temperature not specified in the publication) [Ghosh 2011]; 0.082 s-1 for L-cysteine (mutant enzyme E354Q, pH and temperature not specified in the publication) [Ghosh 2011]; 0.088 s-1 for L-cysteine (mutant enzyme M294A/H297A, pH and temperature not specified in the publication) [Ghosh 2011]; 0.14 s-1 for L-cysteine (mutant enzyme M294A, pH and temperature not specified in the publication) [Ghosh 2011]; 0.16 s-1 for L-cysteine (mutant enzyme H297A, pH and temperature not specified in the publication) [Ghosh 2011]; 0.49 s-1 for L-cysteine (mutant enzyme E354Q/R427A, pH and temperature not specified in the publication) [Ghosh 2011]; 1.1 s-1 for L-cysteine (mutant enzyme R42A, pH and temperature not specified in the publication) [Ghosh 2011]; 1.2 s-1 for L-cysteine (wild type enzyme, pH and temperature not specified in the publication) [Ghosh 2011]
kcat/KM in Escherichia coli: 3 mM-1 s-1 for L-cysteine (mutant enzyme M294A/R427A, pH and temperature not specified in the publication) [Ghosh 2011]; 3.8 mM-1 s-1 for L-cysteine (mutant enzyme R427A, pH and temperature not specified in the publication) [Ghosh 2011]; 5.3 mM-1 s-1 for L-cysteine (mutant enzyme H40A/R42A, pH and temperature not specified in the publication) [Ghosh 2011]; 5.4 mM-1 s-1 for L-cysteine (mutant enzyme H40A, pH and temperature not specified in the publication) [Ghosh 2011]; 50 mM-1 s-1 for L-cysteine (mutant enzyme E354Q/R427A, pH and temperature not specified in the publication) [Ghosh 2011]; 140 mM-1 s-1 for L-cysteine (mutant enzyme M294A/H297A, pH and temperature not specified in the publication) [Ghosh 2011]; 160 mM-1 s-1 for L-cysteine (mutant enzyme E354Q, pH and temperature not specified in the publication) [Ghosh 2011]; 300 mM-1 s-1 for L-cysteine (mutant enzyme M294A, pH and temperature not specified in the publication) [Ghosh 2011]; 320 mM-1 s-1 for L-cysteine (mutant enzyme H297A, pH and temperature not specified in the publication) [Ghosh 2011]; 750 mM-1 s-1 for L-cysteine (mutant enzyme R42A, pH and temperature not specified in the publication) [Ghosh 2011]; 1000 mM-1 s-1 for L-cysteine (wild type enzyme, pH and temperature not specified in the publication) [Ghosh 2011]
Function in Escherichia coli: evolution (although the nucleotides in tRNA required for aminoacylation are conserved in evolution, bacterial aminoacyl-transfer RNA synthetases are unable to acylate eukaryote-specific tRNA. Whereas Escherichia coli CysRS cannot acylate human tRNACys, the fusion of a eukaryote-specific domain of human CysRS overcomes the cross-species barrier in human tRNACys. In addition to enabling recognition of the sequence differences in the tertiary core of tRNACys, the fused eukaryotic domain redirects the specificity of Escherichia coli CysRS from the A37 present in bacterial tRNACys to the G37 in mammals. The accuracy of codon recognition on the ribosome is also highly sensitive to the A37G transition in tRNACys) [Liu 2011]; metabolism (the enzyme plays a crucial role in endogenous cysteine hydropersulfide production and serves as the principal cysteine persulfide synthase in vivo) [Akaike 2017]
Variants in Escherichia coli: C28S/C209S (site-directed mutagenesis, no ATP-diphosphate exchange activity, residual aminoacylation activity) [Zhang 2003]; C28S/C209S/H234N/E238Q (site-directed mutagensis, mutation of all zinc binding ligands, complete loss of bound zinc, weak ability to bind serine, thus loss of amino acid substrate discrimination ability) [Zhang 2003]; C36S/C214S/C244S (site-directed mutagenesis, activity is similar to the wild-type enzyme, but the affinity for cysteine binding is increased) [Zhang 2003]; construction of a Co2+-substituted wild-type enzyme, similar properties as the Zn2+-wild-type enzyme but slightly reduced activity [Zhang 2003]; W205Y (site-directed mutagenesis, highly reduced activity, highly increased Km for cysteine) [Zhang 2003]; C209S (the ratio of turnover number to Km-value of aminoacylation of tRNACys is 0.0031% of the wild-type ratio) [Zhang 2005]; C28S (the ratio of turnover number to Km-value of aminoacylation of tRNACys is 0.012% of the wild-type ratio) [Zhang 2005]; C28S/C209S (the ratio of turnover number to Km-value of aminoacylation of tRNACys is 0.0026% of the wild-type ratio) [Zhang 2005]; C28S/C209S/H234N/E238Q (aminoacylation of tRNACys is not detectable) [Zhang 2005]; DELTA288-461 (the ratio of turnover number to Km-value for ATP in ATP-diphosphate exchange is 7% of the wild-type ratio) [Zhang 2005]; DELTA328-461 (the ratio of turnover number to Km-value for ATP in ATP-diphosphate exchange is 0.32% of the wild-type ratio, aminoacylation of tRNACys is not detectable) [Zhang 2005]; E354Q (the ratio of turnover number to Km-value of aminoacylation of tRNACys is 10% of the wild-type ratio) [Zhang 2005]; H206S (the ratio of turnover number to Km-value of aminoacylation of tRNACys is 60% of the wild-type ratio) [Zhang 2005]; H224N/H235N (the ratio of turnover number to Km-value of aminoacylation of tRNACys is 0.042% of the wild-type ratio) [Zhang 2005]; H224S (the ratio of turnover number to Km-value of aminoacylation of tRNACys is 5.7% of the wild-type ratio) [Zhang 2005]; H234N/E238Q (the ratio of turnover number to Km-value of aminoacylation of tRNACys is 0.0059% of the wild-type ratio) [Zhang 2005]; H234N/E238Q/H224N/H235N (aminoacylation of tRNACys is not detectable) [Zhang 2005]; H234S (the ratio of turnover number to Km-value of aminoacylation of tRNACys is 0.015% of the wild-type ratio) [Zhang 2005]; H235S (the ratio of turnover number to Km-value of aminoacylation of tRNACys is 0.38% of the wild-type ratio) [Zhang 2005]
Variants in Escherichia coli: H238S (the ratio of turnover number to Km-value of aminoacylation of tRNACys is 30% of the wild-type ratio) [Zhang 2005]; H256S (the ratio of turnover number to Km-value of aminoacylation of tRNACys is 10% of the wild-type ratio) [Zhang 2005]; N351D (the ratio of turnover number to Km-value of aminoacylation of tRNACys is 0.25% of the wild-type ratio) [Zhang 2005]; W205F (the ratio of turnover number to Km-value of aminoacylation of tRNACys is 0.55% of the wild-type ratio) [Zhang 2005]; V27E (mutation does not affect the discrimination of the enzyme for serine. 4fold increase in Km-value for cysteine and 9fold reduction of turnover number for ATP) [Ruan 2004]; construction of a fusion of a eukaryote-specific domain of human CysRS enabling recognition of the sequence differences in the tertiary core of tRNACys. The fused eukaryotic domain redirects the specificity of Escherichia coli CysRS from the A37 present in bacterial tRNACys to the G37 in mammals [Liu 2011]; E354Q (the mutant has decreased kcat and Km values leading to an overall decrease in kcat/Km by 6.8fold relative to the wild type enzyme) [Ghosh 2011]; E354Q/R427A (the mutant has a decreased kcat and an increased Km leading to an overall decrease in kcat/Km by 22fold relative to the wild type enzyme) [Ghosh 2011]; H297A (the mutant has a decreased kcat and Km values leading to an overall decrease in kcat/Km by 3.4fold relative to the wild type enzyme) [Ghosh 2011]; H404A/R42A (the mutant has a decreased kcat and an increased Km leading to an overall decrease in kcat/Km by 209fold relative to the wild type enzyme) [Ghosh 2011]; H40A (the mutant has a decreased kcat and an increased Km leading to an overall decrease in kcat/Km by 204fold relative to the wild type enzyme) [Ghosh 2011]; M294A (the mutant has decreased kcat and Km values leading to an overall decrease in kcat/Km by 3.7fold relative to the wild type enzyme) [Ghosh 2011]; M294A/H297A (the mutant has a decreased kcat and Km values leading to an overall decrease in kcat/Km by 8.1fold relative to the wild type enzyme) [Ghosh 2011]; M294A/R427A (the mutant has a decreased kcat and an increased Km leading to an overall decrease in kcat/Km by 370fold relative to the wild type enzyme) [Ghosh 2011]; R427A (the mutant has a decreased kcat and an increased Km leading to an overall decrease in kcat/Km by 291fold relative to the wild type enzyme) [Ghosh 2011]; R42A (the mutant has a decreased kcat and an increased Km leading to an overall decrease in kcat/Km by 1.5fold relative to the wild type enzyme) [Ghosh 2011]
Subunits in Escherichia coli: x * 52280, deduced from nucleotide sequence [Eriani 1991]; monomer (1 * 52000) [Newberry 1999]; monomer [Newberry 2002]; the enzyme forms a class I ternary complex with EF-Tu, overview [Zhang 2006]; x * 50000, SDS-PAGE [Akaike 2017]
Molecular weight in Escherichia coli: 52280 Da (x * 52280, deduced from nucleotide sequence) [Eriani 1991]; 52000 Da [Newberry 1999]
pH optimum in Escherichia coli: 7 (assay at) [Sherlin 2000]; 7.5 (assay at) [Zhang 2006]
Temperature optimum in Escherichia coli: 37 °C (assay at) [Sherlin 2000, Zhang 2006]
Crystal structure in Escherichia coli: purified enzyme complexed with ATP and cysteine, hanging-drop vapour diffusion from ammonium sulfate precipitant containing solution, X-ray diffraction structure analysis at 2.7 A resolution [Newberry 1999]; purified recombinant free enzyme or cysteine and ATP complexed enzyme, hanging-drop vapour diffusion method, 17°C, 0.001 ml protein solution: 6 mg/ml enzyme, 10 mM HEPES, pH 7.4, 50 mM NaCl, 1 mM DTT, 5 mM MgCl2, 5 mM ATP, 10 mM cysteine, plus equal volume of reservoir solution: 0.1 M sodium cacodylate, pH 6.5, 15-17% PEG 8000, 0.2 M magnesium acetate, 2% tert-butanol, 1-3 weeks, cysteine but not ATP is required for crystal growth, X-ray diffraction structure determination at 2.3-3.0 A resolution, and analysis [Newberry 2002]; hanging drop vapor diffusion method, crystals of enzyme bound to tRNACys at a resolution of 2.3 A [Hauenstein 2004]
Cloning in Escherichia coli: overexpression in strain JM109 [Sherlin 2000]; expressed in Escherichia coli BL21(DE3) cells [Ghosh 2011]
Purification in Escherichia coli: partial [McCorquodale 1964]; recombinant from overexpressing strain JM109 [Sherlin 2000]; Talon resin column chromatography [Ghosh 2011]; Ni-NTA agarose column chromatography [Akaike 2017]
Names used in Escherichia coli: CysRS [Newberry 1999, Newberry 2002, Sherlin 2000, Zhang 2003, Zhang 2006, Zhang 2008, Liu 2011, Ghosh 2011]; Cysteine translase [Newberry 1999, Newberry 2002, Sherlin 2000, Zhang 2003]; Cysteine--tRNA ligase [Newberry 1999, Newberry 2002, Sherlin 2000, Zhang 2003]; Cysteinyl-transfer ribonucleate synthetase [Newberry 1999, Newberry 2002, Sherlin 2000, Zhang 2003]; Cysteinyl-transfer RNA synthetase [Newberry 1999, Newberry 2002, Sherlin 2000, Zhang 2003]; Cysteinyl-tRNA synthetase [Newberry 1999, Newberry 2002, Sherlin 2000, Zhang 2003, Zhang 2006, Zhang 2008, Akaike 2017]; Synthetase, cysteinyl-transfer ribonucleate [Newberry 1999, Newberry 2002, Sherlin 2000, Zhang 2003]; class I CysRS [Zhang 2006]; class I cysteinyl-tRNA synthetase [Zhang 2006]; cysteinyl tRNA synthetase [Ghosh 2011]; CarS [Akaike 2017]

References:
[Eriani 1991] Eriani, G.; Dirheimer, G.; Gangloff, J. Cysteinyl-tRNA synthetase: determination of the last E. coli aminoacyl-tRNA synthetase primary structure (1991), Nucleic Acids Res., 19, 265-269.
[Jakubowski 1994] Jakubowski, H. Editing function of Escherichia coli cysteinyl-tRNA synthetase: cyclization of cysteine to cysteine thiolactone (1994), Nucleic Acids Res., 22, 1155-1160.
[Komatsoulis 1993] Komatsoulis, G.A.; Abelson, J. Recognition of tRNACys by Escherichia coli cysteinyl-tRNA synthetase [published erratum appears in Biochemistry 1993 Dec 7;32(48):13374] (1993), Biochemistry, 32, 7435-7444.
[Bohman 1979] Bohman, K.; Isaksson, L.A. Temperature-sensitive mutants in cysteinyl-tRNA ligase of E. coli K-12 (1979), Mol. Gen. Genet., 176, 53-55.
[Fersht 1979] Fersht, A.R.; Dingwall, C. Cysteinyl-tRNA synthetase from Escherichia coli does not need an editing mechanism to reject serine and alanine. High binding energy of small groups in specific molecular interactions (1979), Biochemistry, 18, 1245-1249.
[McCorquodale 1964] McCorquodale, D.J. The separation and partial purification of aminoacyl-RNA synthetases from Escherichia coli (1964), Biochim. Biophys. Acta, 91, 541-548.
[Newberry 1999] Newberry, K.J.; Kohn, J.; Hou, Y.M.; Perona, J.J. Crystallization and preliminary diffraction analysis of Escherichia coli cysteinyl-tRNA synthetase (1999), Acta Crystallogr. Sect. D, 55, 1046-1047.
[Newberry 2002] Newberry, K.J.; Hou, Y.M.; Perona, J.J. Structural origins of amino acid selection without editing by cysteinyl-tRNA synthetase (2002), EMBO J., 21, 2778-2787.
[Sherlin 2000] Sherlin, L.D.; Bullock, T.L.; Newberry, K.J.; Lipman, R.S.; Hou, Y.M.; Beijer, B.; Sproat, B.S.; Perona, J.J. Influence of transfer RNA tertiary structure on aminoacylation efficiency by glutaminyl and cysteinyl-tRNA synthetases (2000), J. Mol. Biol., 299, 431-446.
[Zhang 2003] Zhang, C.M.; Christian, T.; Newberry, K.J.; Perona, J.J.; Hou, Y.M. Zinc-mediated amino acid discrimination in cysteinyl-tRNA synthetase (2003), J. Mol. Biol., 327, 911-917.
[Zhang 2005] Zhang, C.M.; Hou, Y.M. Domain-domain communication for tRNA aminoacylation: the importance of covalent connectivity (2005), Biochemistry, 44, 7240-7249.
[Ruan 2004] Ruan, B.; Nakano, H.; Tanaka, M.; Mills, J.A.; DeVito, J.A.; Min, B.; Low, K.B.; Battista, J.R.; Soll, D. Cysteinyl-tRNA(Cys) formation in Methanocaldococcus jannaschii: the mechanism is still unknown (2004), J. Bacteriol., 186, 8-14.
[Shitivelband 2005] Shitivelband, S.; Hou, Y.M. Breaking the stereo barrier of amino acid attachment to tRNA by a single nucleotide (2005), J. Mol. Biol., 348, 513-521.
[Hauenstein 2004] Hauenstein, S.; Zhang, C.M.; Hou, Y.M.; Perona, J.J. Shape-selective RNA recognition by cysteinyl-tRNA synthetase (2004), Nat. Struct. Mol. Biol., 11, 1134-1141.
[Zhang 2006] Zhang, C.M.; Perona, J.J.; Ryu, K.; Francklyn, C.; Hou, Y.M. Distinct kinetic mechanisms of the two classes of aminoacyl-tRNA synthetases (2006), J. Mol. Biol., 361, 300-311.
[Zhang 2008] Zhang, C.M.; Liu, C.; Slater, S.; Hou, Y.M. Aminoacylation of tRNA with phosphoserine for synthesis of cysteinyl-tRNA(Cys) (2008), Nat. Struct. Mol. Biol., 15, 507-514.
[Liu 2011] Liu, C.; Gamper, H.; Liu, H.; Cooperman, B.S.; Hou, Y.M. Potential for interdependent development of tRNA determinants for aminoacylation and ribosome decoding (2011), Nat. Commun., 2, 329.
[Ghosh 2011] Ghosh, A.; Sakaguchi, R.; Liu, C.; Vishveshwara, S.; Hou, Y.M. Allosteric communication in cysteinyl tRNA synthetase: a network of direct and indirect readout (2011), J. Biol. Chem., 286, 37721-37731.
[Akaike 2017] Akaike, T.; Ida, T.; Wei, F.Y.; Nishida, M.; Kumagai, Y.; Alam, M.M.; Ihara, H.; Sawa, T.; Matsunaga, T.; Kasamatsu, S.; Nishimura, A.; Morita, M.; Tomizawa, K.; Nishimura, A.; Watanabe, S.; Inaba, K.; Shima, H.; Tanuma, N.; Jung, M.; Fujii, S.; Watanabe, Y.; Ohmuraya, M.; Nagy, P.; Feelisch, M.; Fukuto, Cysteinyl-tRNA synthetase governs cysteine polysulfidation and mitochondrial bioenergetics (2017), Nat. Commun., 8, 1177 .